Reaction: Periplasmic lipopolysaccharide group O:44 with a long O antigen polysaccharide (MNXM1092138) [side 1] = Periplasmic lipopolysaccharide group O:44 with a long O antigen polysaccharide (MNXM1092138) [side 2]
Mass and charge balanced. Transport between compartments.
Compounds:
- Periplasmic lipopolysaccharide group O:44 with a long O antigen polysaccharide (MNXM1092138; biggM:LPS44__L)

The same reaction in each source database:
- BiGG: Periplasmic lipopolysaccharide group O:44 with a long O antigen polysaccharide [model boundary] = Periplasmic lipopolysaccharide group O:44 with a long O antigen polysaccharide [extracellular]
- BiGG: Periplasmic lipopolysaccharide group O:44 with a long O antigen polysaccharide [extracellular] = Periplasmic lipopolysaccharide group O:44 with a long O antigen polysaccharide [periplasm]

Names: Lipopolysaccharide with a long O-antigenconsisting of 15 repeat unitsgroup O:44 export; Lipopolysaccharide with long O-antigen consisting of 25 repeat units group O:44 lpt translocase via ATP binding cassette

Source identifiers: BiGG EX_LPS44__L_e, BiGG LPS44TL
MetaNetX MNXR156524
